Reaction: 5-aminopentanoate (MNXM1092488) [side 1] = 5-aminopentanoate (MNXM1092488) [side 2]
Mass and charge balanced. Transport between compartments.
Compounds:
- 5-aminopentanoate (MNXM1092488; biggM:a5pn)

The same reaction in each source database:
- BiGG: 5-aminopentanoate [extracellular] = 5-aminopentanoate [cytosol]
- BiGG: 5-aminopentanoate [model boundary] = 5-aminopentanoate [extracellular]

Names: EX a5pn

Source identifiers: BiGG A5PNt, BiGG EX_a5pn_e
MetaNetX MNXR154157
